TFC8 (SGD:S000005928)
GO-CAM causal activity model. Organism: Saccharomyces cerevisiae S288C.

Annotated activities:
- TFC8 acts in transcription by RNA polymerase III [PMID 10567530]
- TFC8 acts in 5S class rRNA transcription by RNA polymerase III [PMID 2183033]
- TFC8 has zinc ion binding [PMID 30358795]
Other statements:
- TFC8 (contributes to DNA binding, bending) [PMID 2002052]
- TFC8 (contributes to RNA polymerase III type 1 promoter sequence-specific DNA binding) [PMID 2404611]
- TFC8 (contributes to RNA polymerase III type 2 promoter sequence-specific DNA binding) [PMID 2404611]
- TFC8 (part of transcription factor TFIIIC complex) [PMID 2002052]